Pathway: L-threonine biosynthesis
Organism: Hyphomonas neptunium (strain ATCC 15444)

Class: Amino-acid biosynthesis

Sub-pathway: L-threonine from L-aspartate
Step 4 of 5: Homoserine kinase, gene thrB (HNE_0947), UniProt Q0C3L9, EC 2.7.1.39
  L-homoserine + ATP = O-phospho-L-homoserine + ADP + H(+) [RHEA:13985]
  Evidence for the pathway: by sequence model
